EC 7.1.1.10: ferredoxin---quinone oxidoreductase (H+-translocating) (BRENDA) (part 2 of 3)
Function in Synechocystis sp. PCC 6803: physiological function (the enzyme commplex participates in a variety of bioenergetic reactions, including respiration, cyclic electron transport around photosystem I and CO2 uptake. Certain role of cyanobacterial and chloroplastic NDH-1 in photosynthetic reactions for the identified sseven OPS subunits of cyanobacterial NDH-1, overview. NdhS might have a common role in binding the reduced Fd from PSI in the catalytic domain of NDH-1 enzymes) [Ma 2015]; malfunction (deletion of gene ssl0352 impairs cyclic electron transfer (CET) but not the NDH-1 assembly. Deletion of the ssl0352 gene considerably impairs the NDH-CET activity and also retards cell growth under high light conditions, indicating that NdhS is essential for efficient operation of NDH-CET. The high light-dependent phenotype of the two mutants results from defective NDH-CET. But the assembly of the NDH-1L and NDH-1M complexes and their content in the cells are not affected in the mutant. No differences are observed in growth rates and photosynthetic O2 evolution between the wild-type and mutant DELTAssl0352) [Battchikova 2011]; metabolism (cyanobacterial NADPH:plastoquinone oxidoreductase, or type I NAD(P)H dehydrogenase, or the NDH-1 complex is involved in plastoquinone reduction and cyclic electron transfer (CET) around photosystem I) [Battchikova 2011]; physiological function (multisubunit NDH-1 complexes of cyanobacterial are involved in CO2 uptake and cyclic electron transfer (CET) around photosystem I. Protein Ssl0352 (UniProt ID P74795), is another NDH-1 subunit, termed NdhS, in Synechocystis sp. 6803 tightly associated with the NDH-1 complex. Subunit NdhS is important for the function of NDH-1 complexes. NdhS contains a Src homology 3-like domain and might be involved in interaction of the NDH-1 complex with an electron donor. CET produces extra ATP for cell metabolism particularly under stressful conditions. The Ssl0352 protein resides in the thylakoid membrane and associates with the NDH-1L and NDH-1M complexes) [Battchikova 2011]; subunit diversity of Ndh-containing complexes, overview [Zhang 2004]; physiological function (both NDH-1S and NDH-1M are essential for CO2 uptake and that NDH-1M is a functional complex) [Zhang 2004]; evolution (NDH-1 complexes belong to the complex I family. On the basis of sequence similarity analysis, the complex I family is suggested to originate from a common ancestor, a group 4 membrane-bound [NiFe] hydrogenase that possesses a proton-transporting hydrogen:ferredoxin (Fd) oxidoreductase activity. During evolution, respiratory NDH-1 and photosynthetic NDH-1 developed different catalytic activities. The former has become equipped with a new NADH-oxidizing module consisting of three subunits and capable of oxidizing NADH, And the latter has retained an original electron input module that accepts electrons from Fd. Structurally, respiratory NDH-1 and photosynthetic NDH-1 contain a conserved L-shaped skeleton) [Gao 2016]
Function in Synechocystis sp. PCC 6803: malfunction (isolation of NDH-CET-defective mutants. Under high-light conditions, the growth of NDH-CET-defective mutants, such as DELTAndhS, is markedly slower in comparison with the wild-type despite similar growth undermoderate light irradiation. Inactivation of cpcG2 impairs NDH-CET activity. Deletion of CpcG2 destabilizes NDH-1L as well as its degradation product NDH-1M and significantly decreases the number of functional photosystem I (PSI) centers, consistent with the involvement of CpcG2 in NDH-1-dependent cyclic electron transport. The CpcG2 deletion, however, has no effect on respiration. The NDH-1L-CpcG2-PSI supercomplex is absent in the cpcG2 deletion mutant, the PSIless mutant, and several other strains deficient in NDH-1L and/or NDH-1M) [Gao 2016]; determination of the presence of a supercomplex composed of NDH-1, CpcG2, and PSI (NDH-1-CpcG2-PBS-PSI), structure-function relationship and analysis, overview [Gao 2016]; physiological function (the photosystem I-associated linker protein CpcL, i.e. CpcG2, is essential to stabilize NDH-1L and NDH-1M complexes, interaction analysis of CpcG2 with NDH-1 and PSI complexes. The formation of an NDH-1L-CpcG2-PSI supercomplex in cyanobacteria facilitates photosystem I (PSI) cyclic electron transport via NDH-1L. Cyclic electron transport (CET) around PSI is an important process for oxygenic photosynthetic organisms. In cooperation with linear electron transport, CET contributes to the formation of a proton gradient across the thylakoid membrane, which increases the production of ATP in relation to NADPH and consequently optimizes the ATP/NADPHratio. In addition, CET plays an important role in protecting photosynthesis against various environmental stresses, such as high light. In cyanobacteria, the main route for CET involves NDH-1 complexes, which belong to the complex I family) [Gao 2016]
Localisation in Synechocystis sp. PCC 6803: thylakoid membrane [Peltier 2016, Ma 2015, Zhang 2004, Gao 2016]; chloroplast [Saura 2019]; membrane (the proton pumping subunits of NDH-1 are located in the membrane domain of the enzyme, and comprise subunits NdhA, NdhC, NdhE, NdhG, in addition to NdhB, NdhD1 (D2), and NdhF1 in the NDH-1L (NDH-1L') isoform) [Saura 2019]; thylakoid membrane (His6-/YFP-tagged Ssl0352 protein/subunit NdhS resides in the thylakoid membrane and associates with the NDH-1L as well as the NDH-1M complexes) [Battchikova 2011]
Variants in Synechocystis sp. PCC 6803: screening of a transposon-tagged library of Synechocystis sp. 6803 cells grown under high light for subunit identification. Generation of mutantsx02ssl0352,x02ndhB (M55), Ssl0352-YFP-His6, and NdhM-YFP-His6 (two NDH-1-mediated CET (NDH-CET))-defective mutants are tagged in gene ssl0352. Construction of a ssl0352 deletion mutant and another mutant with Ssl0352 fused to yellow fluorescent protein (YFP) with a His6-tag are constructed. Immunoblotting, mass spectrometry, and confocal microscopy analyses reveal that the Ssl0352 protein resides in the thylakoid membrane and associates with the NDH-1L and NDH-1M complexes. Deletion of the ssl0352 gene considerably impairs the NDH-CET activity and also retards cell growth under high light conditions, indicating that NdhS is essential for efficient operation of NDH-CET. The high light-dependent phenotype of the two mutants results from defective NDH-CET. But the assembly of the NDH-1L and NDH-1M complexes and their content in the cells are not affected in the mutant [Battchikova 2011]; the NDH-1L complex, missing from the DELTANdhD1/D2 mutant, is a prerequisite for photoheterotrophic growth and thus apparently involved in cellular respiration. The amount of NDH-1M and the rate of P700+ rereduction in darkness in the DELTANdhD1/D2 mutant grown at low CO2 are similar to those in the wild-type, whereas in the M55 mutant (DELTANdhB), lacking both NDH-1L and NDH-1M, the rate of P700+ rereduction is very slow. The NDH-1S (small) complex, localized to the thylakoid membrane and composed of only NdhD3, NdhF3, CupA, and Sll1735, is strongly induced at low CO2 in the wild-type as well as in DELTANdhD1/D2 and M55. In contrast with the wild-type and DELTANdhD1/D2, which show normal CO2 uptake, M55 is unable to take up CO2 even when the NDH-1S complex is present. Conversely, the DELTANdhD3/D4 mutant, also unable to take up CO2, lacks NDH-1S but exhibits wild-type levels of NDH-1M at low CO2 [Zhang 2004]; reoxidation of P700 is much faster in DELTAcpcG2 than in the wild-type. Furthermore, the rereduction rate of P700+ was monitored in darkness after the illumination of 3-(3,4-dichlorophenyl)-1,1-dimethylurea (DCMU)-treated cells with FR. The rereduction of P700+ is much slower in DELTAcpcG2 than in the wild-type, providing evidence of the scarcity of CET from reduced Fd via NDH-1 back to P700+ in darkness. Therefore, the slow growth of DELTAcpcG2 under high-light conditions can be attributed to the low NDH-CET activity. Complex analysis by liquid chromatography-tandem mass spectrometry (LC-MS/MS) analysis, immunoblot and coimmunoprecipitation [Gao 2016]
Subunits in Synechocystis sp. PCC 6803: different NDH-1 complexes are found in the cyanobacterial thylakoid membrane. All of these complexes contain the NDH-1M module, which is composed of both hydrophilic and hydrophobic domains and is presently known to comprise 14 subunits (NdhA-C, NdhE, NdhG-O, and NdhS). NDH-1M has no physiological function by itself but represents an assembly intermediate for functional NDH-1 complexes. The NdhH-K, NdhO, and NdhS subunits form the hydrophilic domain, while the NdhA-C, NdhE, NdhG, and NdhL-N subunits are components of the hydrophobic membrane domain. The NdhO subunit, assigned to the hydrophobic domain, is shown to strongly interact with the NdhI and NdhK subunits of the hydrophilic domain, thereby providing flexibility and maximal NDH-dependent cyclic electron transport (NDH-CET) activity under high-light conditions. The NdhS subunit of the hydrophilic domain of NDH-1M is essential for binding of Fd, the putative electron donor to cyanobacterial NDH-1 complexes, as in the case of plant chloroplasts. The maturation factor, the Slr1097 (CRR6) protein, is involved in complex assembly in Synechocystis sp. PCC6803. The Synechocystis sp. PCC6803 genome contains six different ndhD genes (ndhD1-6) and three different ndhF genes (ndhF1, ndhF3, and ndhF4) [Peltier 2016]; the the NDH-1 complex is composed of subunits NdhA, NdhB, NdhC, NdhD1, NdhD3, NdhE, NdhF1, NdhF3, NdhG, NdhH, NdhI, NdhJ, and NdhK, plus the ferredoxin binding component NdhS [Saura 2019]; composition, structure, and membrane localization and topology of the different NDH1 complexes, detailed overview [Ma 2015]; determination of the presence of a supercomplex composed of NDH-1, CpcG2, and PSI (NDH-1-CpcG2-PBS-PSI), structure-function relationship and analysis, overview [Gao 2016]
pH optimum in Synechocystis sp. PCC 6803: 7 (assay at) [Battchikova 2011]
Stability in Synechocystis sp. PCC 6803: the photosystem I-associated linker protein CpcL, i.e. CpcG2, is essential to stabilize NDH-1L and NDH-1M complexes [Gao 2016]
Cloning in Synechocystis sp. PCC 6803: the Synechocystis sp. PCC6803 genome contains six different ndhD genes (ndhD1-6) and three different ndhF genes (ndhF1, ndhF3, and ndhF4) [Peltier 2016]; gene ssl0352, recombinant expression of His6-tagged YFP-tagged wild-type and mutant subunits NdhS in Escherichia coli strain BL21(DE3)pLysS [Battchikova 2011]; construction of a wild-type-CpcG2-YFP-His6 strain by adding the YFP-His6 tag on the C-terminus of CpcG2 in the wild-type background. PCR analysis indicates complete segregation of the tagged gene. Recombinant complex expression in Synechocystis sp. 6803. Complex analysis by liquid chromatography-tandem mass spectrometry (LC-MS/MS) analysis, immunoblot and coimmunoprecipitation [Gao 2016]
Purification in Synechocystis sp. PCC 6803: in Synechocystis sp. 6803, some hydrophilic subunits of wild-type NDH-1 complex, including NdhH-NdhK, NdhN, and NdhO, are copurified with photosystem I (PSI), and several PSI subunits, PsaB-PsaD and PsaF, are copurified with NDH-1 by Ni2+ affinity chromatography [Ma 2015]; native enzyme complex from membrane fraction of Synechocystis sp. PCC 6803 cells by ultracentrifugation at 150000 x g, isolation of thylakoid membranes. Recombinant His6-tagged YFP-tagged wild-type and mutant subunits NdhS from Escherichia coli strain BL21(DE3)pLysS by nickel affinity chromatography [Battchikova 2011]; recombinant wild-type and mutant CpcG2-YFP-His6 supercomplex from Synechocystis sp. 6803 thylakoid membranes by Ni2+ affinity chromatography [Gao 2016]
Names used in Synechocystis sp. PCC 6803: NDH-1 [Peltier 2016, Saura 2019]; type I NADH dehydrogenase [Peltier 2016]; cyanobacterial NDH-1 complex [Saura 2019]; cyanobacterial type-I NADH dehydrogenase complex [Saura 2019]; NDH-1L [Saura 2019, Gao 2016]; NDH-1MS [Saura 2019]; cyanobacterial NADPH dehydrogenase complex [Ma 2015]; NDH-1 complex [Ma 2015, Battchikova 2011]; NDH-1-like complex [Ma 2015]; NADPH:plastoquinone oxidoreductase complex [Battchikova 2011]; NDH-1L complex [Zhang 2004]

Protein in Synechocystis sp. 6803: studied in [Battchikova 2007]
Natural substrates and products in Synechocystis sp. 6803: 2 reduced ferredoxin [iron-sulfur] cluster + plastoquinone + 6 H+[side 1] -> 2 oxidized ferredoxin [iron-sulfur] cluster + plastoquinol + 7 H+[side 2] [Battchikova 2007]
Cofactors in Synechocystis sp. 6803: Fe-S cluster (presence of several iron-sulfur clusters) [Battchikova 2007]; Ferredoxin [Battchikova 2007]; FMN [Battchikova 2007]; plastoquinone [Battchikova 2007]
Function in Synechocystis sp. 6803: evolution (the ndhD and ndhF genes belong to a large family and might have appeared by ancient gene duplication events during evolution. NdhD1 and NdhF1 are present in all cyanobacteria sequenced so far, but the occurrence of other NdhD and NdhF genes varies among cyanobacteria. The ndhD1/ndhD2 and ndhF1 are related to chloroplast ndhD and ndhF genes, respectively, whereas the ndhD3/ndhD4 and ndhF3/ndhF4 types of genes are specific to cyanobacteria) [Battchikova 2007]; malfunction (inactivation of ndhB or ndhK results in a high-CO2-requiring phenotype. In cells of the ndhD1/D2 double mutant grown in high CO2, the cyclic electron flow around PSI is strongly impaired and the respiration activity is also low. But cells of this mutant grown at low CO2 show PSI cyclic electron flow similar to wild-type. The donation of electron from NADPH to plastoquinone occurs in thylakoid membranes of wild-type Synechocystis 6803 but is impaired in those of the NdhB-defective mutant) [Battchikova 2007]; metabolism (reverse genetics and proteomics studies focussing on the structural and functional differences of the two types of cyanobacterial NDH-1 complexes: NDH-1L, important for respiration and PSI cyclic electron flow, and NDH-1MS, the low-CO2 inducible complex participating in CO2 uptake, overview. The NDH-1 complexes in cyanobacteria share a common NDH-1M core complex and differ in the composition of the distal membrane domain composed of specific NdhD and NdhF proteins, which in complexes involved in CO2 uptake is further associated with the hydrophilic carbon uptake (CUP) domain) [Battchikova 2007]; soluble and membrane-type subunits, composition of the NDH-1 complex types in cyanobacteria: Ndh-1L, Ndh-1M, and Ndh-1MS, complex structure and interactions, detailed overview [Battchikova 2007]; physiological function (NDH-1/complex I is a multisubunit enzyme with the following characteristic features: the presence of flavin mononucleotide (FMN) and several iron-sulfur (Fe-S) clusters, sensitivity to rotenone or piericidin A, and an L-shaped structure with a membrane domain and a perpendicular peripheral domain composed of hydrophobic and hydrophilic subunits. In cyanobacteria, the NDH-1 complexes are involved in inorganic carbon-concentrating mechanisms, which are vitally important for aquatic phototrophs under carbon limitation in order to compensate for the relatively low affinity of their Rubisco for CO2. NDH-1 participates in cellular respiration and PSI cyclic electron flow in cyanobacteria, and the NdhB subunit is essential for both functions. Subunit NdhL plays an important role in CO2 uptake and is part of the Synechocystis NDH-1 complex. In contrast to the NdhB, NdhL and NdhK subunits, the ndhH gene is vital to the survival of Synechocystis 6803 even under high-CO2 growth conditions. NDH-1MS is also involved in cyclic electron flow) [Battchikova 2007]
Localisation in Synechocystis sp. 6803: in Synechocystis sp. and in Anacystis nidulans, subunits NdhJ and NdhK are found in both the plasma membrane and the thylakoid membrane. All NdhF, NdhD proteins and NdhB contain 12-17 transmembrane helixes [Battchikova 2007]; plasma membrane [Battchikova 2007]; thylakoid membrane [Battchikova 2007]
Variants in Synechocystis sp. 6803: in DELTAndhD1 and DELTAndhD1/D2 mutants, the NDH-1L complex is missing but NDH-1M and NDH-1S are abundant in low-CO2 conditions. The DELTAndhD3 and DELTAndhD3/D4 mutants lack NDH-1S but exhibit wild-type levels of NDH-1M at low CO2. In both mutants, the carbon uptake is impaired and more severely in the double mutant that can grow at low CO2 only at elevated pH (pH 8.3 but not 7.5), when other mechanisms of carbon uptake are activated. Deletion of the small hydrophobic NdhL subunit is not essential for the assembly of NDH-1L and NDH-1M. This subunit might be important in supporting a specific conformation of the NDH-1 complexes because the importance of NdhL for the function in CO2 uptake is unambiguously demonstrated [Battchikova 2007]
Purification in Synechocystis sp. 6803: in the NDH-1 complex, the interactions between the connecting and membrane core domains seem to be strong enough to keep them together during solubilization [Battchikova 2007]
Names used in Synechocystis sp. 6803: cyanobacterial NDH-1 complex [Battchikova 2007]

Protein in Synechococcus elongatus PCC 7942 = FACHB-805: studied in [Battchikova 2007]
Natural substrates and products in Synechococcus elongatus PCC 7942 = FACHB-805: 2 reduced ferredoxin [iron-sulfur] cluster + plastoquinone + 6 H+[side 1] -> 2 oxidized ferredoxin [iron-sulfur] cluster + plastoquinol + 7 H+[side 2] [Battchikova 2007]
Cofactors in Synechococcus elongatus PCC 7942 = FACHB-805: Fe-S cluster (presence of several iron-sulfur clusters) [Battchikova 2007]; Ferredoxin [Battchikova 2007]; FMN [Battchikova 2007]; plastoquinone [Battchikova 2007]
Function in Synechococcus elongatus PCC 7942 = FACHB-805: evolution (the ndhD and ndhF genes belong to a large family and might have appeared by ancient gene duplication events during evolution. NdhD1 and NdhF1 are present in all cyanobacteria sequenced so far, but the occurrence of other NdhD and NdhF genes varies among cyanobacteria. The ndhD1/ndhD2 and ndhF1 are related to chloroplast ndhD and ndhF genes, respectively, whereas the ndhD3/ndhD4 and ndhF3/ndhF4 types of genes are specific to cyanobacteria) [Battchikova 2007]; metabolism (reverse genetics and proteomics studies focussing on the structural and functional differences of the two types of cyanobacterial NDH-1 complexes: NDH-1L, important for respiration and PSI cyclic electron flow, and NDH-1MS, the low-CO2 inducible complex participating in CO2 uptake, overview. The NDH-1 complexes in cyanobacteria share a common NDH-1M core complex and differ in the composition of the distal membrane domain composed of specific NdhD and NdhF proteins, which in complexes involved in CO2 uptake is further associated with the hydrophilic carbon uptake (CUP) domain) [Battchikova 2007]; soluble and membrane-type subunits, composition of the NDH-1 complex types in cyanobacteria: Ndh-1L, Ndh-1M, and Ndh-1MS, complex structure and interactions, detailed overview [Battchikova 2007]; physiological function (NDH-1/complex I is a multisubunit enzyme with the following characteristic features: the presence of flavin mononucleotide (FMN) and several iron-sulfur (Fe-S) clusters, sensitivity to rotenone or piericidin A, and an L-shaped structure with a membrane domain and a perpendicular peripheral domain composed of hydrophobic and hydrophilic subunits. In cyanobacteria, the NDH-1 complexes are involved in inorganic carbon-concentrating mechanisms, which are vitally important for aquatic phototrophs under carbon limitation in order to compensate for the relatively low affinity of their Rubisco for CO2. NDH-1 participates in cellular respiration and PSI cyclic electron flow in cyanobacteria, and the NdhB subunit is essential for both functions) [Battchikova 2007]
Localisation in Synechococcus elongatus PCC 7942 = FACHB-805: in Synechocystis sp. and in Anacystis nidulans, subunits NdhJ and NdhK are found in both the plasma membrane and the thylakoid membrane. All NdhF, NdhD proteins and NdhB contain 12-17 transmembrane helices [Battchikova 2007]; plasma membrane [Battchikova 2007]; thylakoid membrane [Battchikova 2007]
Names used in Synechococcus elongatus PCC 7942 = FACHB-805: cyanobacterial NDH-1 complex [Battchikova 2007]

Protein in Synechocystis sp. 7002 / Synechocystis sp. 7942: studied in [Battchikova 2007]
Natural substrates and products in Synechocystis sp. 7002 / Synechocystis sp. 7942: 2 reduced ferredoxin [iron-sulfur] cluster + plastoquinone + 6 H+[side 1] -> 2 oxidized ferredoxin [iron-sulfur] cluster + plastoquinol + 7 H+[side 2] [Battchikova 2007]
Cofactors in Synechocystis sp. 7002 / Synechocystis sp. 7942: Fe-S cluster (presence of several iron-sulfur clusters) [Battchikova 2007]; Ferredoxin [Battchikova 2007]; FMN [Battchikova 2007]; plastoquinone [Battchikova 2007]
Function in Synechocystis sp. 7002 / Synechocystis sp. 7942: evolution (the ndhD and ndhF genes belong to a large family and might have appeared by ancient gene duplication events during evolution. NdhD1 and NdhF1 are present in all cyanobacteria sequenced so far, but the occurrence of other NdhD and NdhF genes varies among cyanobacteria. The ndhD1/ndhD2 and ndhF1 are related to chloroplast ndhD and ndhF genes, respectively, whereas the ndhD3/ndhD4 and ndhF3/ndhF4 types of genes are specific to cyanobacteria) [Battchikova 2007]; metabolism (reverse genetics and proteomics studies focussing on the structural and functional differences of the two types of cyanobacterial NDH-1 complexes: NDH-1L, important for respiration and PSI cyclic electron flow, and NDH-1MS, the low-CO2 inducible complex participating in CO2 uptake, overview. The NDH-1 complexes in cyanobacteria share a common NDH-1M core complex and differ in the composition of the distal membrane domain composed of specific NdhD and NdhF proteins, which in complexes involved in CO2 uptake is further associated with the hydrophilic carbon uptake (CUP) domain) [Battchikova 2007]; soluble and membrane-type subunits, composition of the NDH-1 complex types in cyanobacteria: Ndh-1L, Ndh-1M, and Ndh-1MS, complex structure and interactions, detailed overview [Battchikova 2007]; physiological function (NDH-1/complex I is a multisubunit enzyme with the following characteristic features: the presence of flavin mononucleotide (FMN) and several iron-sulfur (Fe-S) clusters, sensitivity to rotenone or piericidin A, and an L-shaped structure with a membrane domain and a perpendicular peripheral domain composed of hydrophobic and hydrophilic subunits. In cyanobacteria, the NDH-1 complexes are involved in inorganic carbon-concentrating mechanisms, which are vitally important for aquatic phototrophs under carbon limitation in order to compensate for the relatively low affinity of their Rubisco for CO2. NDH-1 participates in cellular respiration and PSI cyclic electron flow in cyanobacteria, and the NdhB subunit is essential for both functions. NdhD1(D2)/NdhF1 are important for both respiration and cyclic electron flow, whereas NdhD3/NdhF3 are responsible for low-CO2-inducible, high-affinity CO2 uptake system, and NdhD4/NdhF4 is involved in a constitutive, low-affinity CO2 uptake. The roles of NdhD5 and NdhD6 are undetermined) [Battchikova 2007]
Localisation in Synechocystis sp. 7002 / Synechocystis sp. 7942: all NdhF, NdhD proteins and NdhB contain 12-17 transmembrane helixes [Battchikova 2007]; thylakoid membrane [Battchikova 2007]
Names used in Synechocystis sp. 7002 / Synechocystis sp. 7942: cyanobacterial NDH-1 complex [Battchikova 2007]

Protein in Nostoc sp. PCC 7120 = FACHB-418: studied in [Battchikova 2007]
Natural substrates and products in Nostoc sp. PCC 7120 = FACHB-418: 2 reduced ferredoxin [iron-sulfur] cluster + plastoquinone + 6 H+[side 1] -> 2 oxidized ferredoxin [iron-sulfur] cluster + plastoquinol + 7 H+[side 2] [Battchikova 2007]
Cofactors in Nostoc sp. PCC 7120 = FACHB-418: Fe-S cluster (presence of several iron-sulfur clusters) [Battchikova 2007]; Ferredoxin [Battchikova 2007]; FMN [Battchikova 2007]; plastoquinone [Battchikova 2007]
Function in Nostoc sp. PCC 7120 = FACHB-418: evolution (the ndhD and ndhF genes belong to a large family and might have appeared by ancient gene duplication events during evolution. NdhD1 and NdhF1 are present in all cyanobacteria sequenced so far, but the occurrence of other NdhD and NdhF genes varies among cyanobacteria. The ndhD1/ndhD2 and ndhF1 are related to chloroplast ndhD and ndhF genes, respectively, whereas the ndhD3/ndhD4 and ndhF3/ndhF4 types of genes are specific to cyanobacteria) [Battchikova 2007]; metabolism (reverse genetics and proteomics studies focussing on the structural and functional differences of the two types of cyanobacterial NDH-1 complexes: NDH-1L, important for respiration and PSI cyclic electron flow, and NDH-1MS, the low-CO2 inducible complex participating in CO2 uptake, overview. The NDH-1 complexes in cyanobacteria share a common NDH-1M core complex and differ in the composition of the distal membrane domain composed of specific NdhD and NdhF proteins, which in complexes involved in CO2 uptake is further associated with the hydrophilic carbon uptake (CUP) domain. In Anabaena sp. PCC 7120, the NDH-1 complex is localized to the plasma membrane only) [Battchikova 2007]; soluble and membrane-type subunits, composition of the NDH-1 complex types in cyanobacteria: Ndh-1L, Ndh-1M, and Ndh-1MS, complex structure and interactions, detailed overview [Battchikova 2007]
Localisation in Nostoc sp. PCC 7120 = FACHB-418: all NdhF, NdhD proteins and NdhB contain 12-17 transmembrane helixes [Battchikova 2007]; plasma membrane (Anabaena sp. PCC 7120, the NDH-1 complex is localized to the plasma membrane only) [Battchikova 2007]
Names used in Nostoc sp. PCC 7120 = FACHB-418: cyanobacterial NDH-1 complex [Battchikova 2007]

Protein in Arabidopsis thaliana: studied in [Peltier 2016]
Natural substrates and products in Arabidopsis thaliana: 2 reduced ferredoxin [iron-sulfur] cluster + plastoquinone + 6 H+[side 1] -> 2 oxidized ferredoxin [iron-sulfur] cluster + plastoquinol + 7 H+[side 2] [Peltier 2016]
Cofactors in Arabidopsis thaliana: Ferredoxin (both chloroplast and cyanobacterial NDH-1s oxidize reduced ferredoxin. Subunit NdhS is involved in ferredoxin (Fd) binding. NdhT and NdhU are J and J-like proteins, respectively, that have a transmembrane domain and likely form a heterodimer required for stabilizing NdhS. NdhV is a subunit loosely bound to subcomplex ED, forming the most fragile part of the complex. Subcomplex ED interacts with subcomplex A to form the Fd-binding site, which includes the Fd-oxidizing site) [Peltier 2016]; plastoquinone [Peltier 2016]
Function in Arabidopsis thaliana: evolution (co-evolution of NDH-1 and NDH-2 in the green lineage. Evolution of NDH-1-related protein complexes, overview) [Peltier 2016]; metabolism (the biogenesis of PSII and NDH-1 plastidial complexes shows some similarity. Two closely related Arabidopsis thaliana proteins, photosynthese-affected-mutant 68 (PAM68) and PAM68-LIKE (PAM68L), are involved in the assembly of the PSII core and of the membrane part of chloroplast NDH-1, respectively. Biochemical composition and activity of NDH-1 in relation to the physiology and regulation of photosynthesis, particularly focusing on their roles in cyclic electron flow around PSI, chlororespiration, and acclimation to changing environments, comparison to NDH-2. Metabolic and physiological functions of NDH-1, regulation of NDH-1, overview. Involvement of NDH-1 in a supercomplex with photosystem I) [Peltier 2016]; physiological function (16 of the 34 editing sites in the Arabidopsis thaliana plastid genome are associated with four ndh genes (ndhB, ndhD, ndhF, and ndhG). Metabolic and physiological functions of NDH-1, overview. In Arabidopsis thaliana ruptured chloroplasts, NADPH-dependent plastoquinone (PQ) reduction by the NDH-1 complex is strictly dependent on the presence of ferredoxin (Fd)) [Peltier 2016]
Localisation in Arabidopsis thaliana: chloroplast [Peltier 2016]
Subunits in Arabidopsis thaliana: the subunit composition of the plant NDH-1 complex, overview. Chloroplast NDH-1 is structurally subdivided into five subcomplexes: A, B, M (membrane), L (lumen), and ED (electron donor). The 11 plastid-encoded subunits (NdhA-K) are conserved in all NDH-related protein complexes and form an L-shaped skeleton. Chloroplast NDH-1 is a large protein complex consisting of these 11 subunits and more than 19 nucleus-encoded subunits. Subcomplex A corresponds to the Q module of respiratory NADH dehydrogenases and includes four plastid-encoded subunits (NdhH-K). All the cofactors required for electron transport, from the soluble electron donor to the complex to plastoquinone (PQ), are probably harbored by these subunits.ChloroplastNDH-1includes four additional nuclear-encoded subunits (NdhL-O). Subcomplex M consists of seven plastid-encoded subunits (NdhA-G) and forms the membrane arm that functions in proton translocation across the membrane (the P module in respiratory NADH dehydrogenase). Subcomplex B is composed of five subunits (PnsB1-5) and is specific to chloroplast NDH-1. PnsB4 and PnsB5 have transmembrane domains, whereas PnsB1, PnsB2, and PnsB3 are localized to the stroma side, probably anchored on PnsB4 and PnsB5. Although the molecular function of subcomplex B remains unelucidated, defects in its subunits result in the destabilization of the total complex. Subcomplex L contains at least five subunits (PnsL1-5) and is also specific to chloroplast NDH-1. Phylogenetically, the occurrence of subcomplex L is linked to the formation of a supercomplex between NDH-1 and PSI. Three of the subcomplex L subunits (PnsL1-3) show sequence similarities to lumenal subunits of PSII: PnsL1 is PsbP-like protein 2 (PPL2), and PnsL2 and PnsL3 are forms of PsbQ-like protein (PQL). In PSII, PsbP and PsbQ stabilize the PSII supercomplex by interacting with CP26 and CP47, supporting the idea that subcomplex L stabilizes the NDH-1-PSI supercomplex at the lumen side. Three subunits of subcomplex ED - NdhS, NdhT, and NdhU - have been identified by proteomic analysis of the NDH-1-PSI supercomplex. NdhS is involved in ferredoxin (Fd) binding. NdhT and NdhU are J and J-like proteins, respectively, that have a transmembrane domain and likely form a heterodimer required for stabilizing NdhS. NdhV is a subunit loosely bound to subcomplex ED, forming the most fragile part of the complex. Subcomplex ED interacts with subcomplex A to form the Fd-binding site, which includes the Fd-oxidizing site [Peltier 2016]
Names used in Arabidopsis thaliana: NDH-1 [Peltier 2016]; type I NADH dehydrogenase [Peltier 2016]

References:
[Peltier 2016] Peltier, G.; Aro, E.; Shikanai, T. NDH-1 and NDH-2 plastoquinone reductases in oxygenic photosynthesis (2016), Annu. Plant Biol., 67, 55-80 .
[Saura 2019] Saura, P.; Kaila, V.R.I. Molecular dynamics and structural models of the cyanobacterial NDH-1 complex (2019), Biochim. Biophys. Acta, 1860, 201-208 .
[Ma 2015] Ma, W.; Ogawa, T. Oxygenic photosynthesis-specific subunits of cyanobacterial NADPH dehydrogenases (2015), IUBMB Life, 67, 3-8 .
[Battchikova 2011] Battchikova, N.; Wei, L.; Du, L.; Bersanini, L.; Aro, E.M.; Ma, W. Identification of novel Ssl0352 protein (NdhS), essential for efficient operation of cyclic electron transport around photosystem I, in NADPH plastoquinone oxidoreductase (NDH-1) complexes of Synechocystis sp. PCC 6803 (2011), J. Biol. Chem., 286, 36992-37001 .
[Battchikova 2007] Battchikova, N.; Aro, E.M. Cyanobacterial NDH-1 complexes multiplicity in function and subunit composition (2007), Physiol. Plant., 131, 22-32 .
[Zhang 2004] Zhang, P.; Battchikova, N.; Jansen, T.; Appel, J.; Ogawa, T.; Aro, E.M. Expression and functional roles of the two distinct NDH-1 complexes and the carbon acquisition complex NdhD3/NdhF3/CupA/Sll1735 in Synechocystis sp PCC 6803 (2004), Plant Cell, 16, 3326-3340 .
[Gao 2016] Gao, F.; Zhao, J.; Chen, L.; Battchikova, N.; Ran, Z.; Aro, E.; Ogawa, T.; Ma, W. The NDH-1L-PSI supercomplex is important for efficient cyclic electron transport in cyanobacteria (2016), Plant Physiol., 172, 1451-1464 .